Therapeutic landscape targeting mitochondrial pathways in AMD
Mitochondrial dynamics and their role in the pathogenesis of age-related macular degeneration: A comprehensive review. Kai-Yang Chen, et al. Redox Biol. 2026 Jun;93(NA). PMC13089171, F8

Therapeutic landscape targeting mitochondrial pathways in AMD. The left panel depicts key pathogenic mitochondrial nodes in AMD, including Drp1-driven excessive fission with mitochondrial network fragmentation, impaired PINK1–Parkin–mediated mitophagy with accumulation of damaged mitochondria, and excessive ROS production with release of mitochondrial damage-associated molecular patterns (mtDAMPs) such as mitochondrial DNA, ATP, and N-formyl peptides that sustain chronic sterile inflammation. The right panel summarizes major classes of emerging mitochondrial-targeted interventions, including mitochondria-targeted antioxidants (SkQ1/Visomitin and MitoQ) to neutralize intramitochondrial ROS, mitochondrial dynamics modulators (Mdivi-1 as a Drp1 inhibitor and OPA1/mitofusin-targeted fusion enhancers) to restore network integrity, biogenesis and NAD+ boosters (nicotinamide riboside and SIRT1/PGC-1α activators) to replenish mitochondrial mass and function, and additional strategies such as elamipretide (SS-31), gene therapies targeting OPA1 and TFAM, and metabolic reprogramming approaches aimed at promoting mitochondrial recovery and retinal cell survival

Text mining of the figure suggests these Homo sapiens genes: OPA1, PINK1, SIRT1, TFAM
